MNXR202184: reaction in the MetaNetX namespace

Reaction: diphosphate + a (2E)-2-fatty-enoyl-AMP = a (2E)-enoyl fatty acid + ATP
Not balanced or not checked.
Compounds:
- diphosphate (MNXM11; chebi:33019), HO7P2, charge -3, SMILES [H]OP(=O)([O-])OP(=O)([O-])[O-]
- a (2E)-2-fatty-enoyl-AMP (MNXM1561232; chebi:194106), C13H14N5O8P*, charge -1, SMILES [*]/C=C/C(=O)OP(=O)([O-])OC[C@H]1O[C@@H](N2C=NC3=C2N=CN=C3N)[C@H](O)[C@@H]1O
- a (2E)-enoyl fatty acid (MNXM1561229; chebi:194103), C3H2O2*, charge -1, SMILES [*]/C=C/C(=O)[O-]
- ATP (MNXM3; chebi:30616), C10H12N5O13P3, charge -4, SMILES NC1=NC=NC2=C1N=CN2[C@@H]1O[C@H](COP(=O)([O-])OP(=O)([O-])OP(=O)([O-])[O-])[C@@H](O)[C@H]1O

The same reaction in each source database:
- Rhea 74915: a (2E)-enoyl fatty acid + ATP + H(+) = a (2E)-2-fatty-enoyl-AMP + diphosphate
